# (3R)-3-hydroxybutanoyl-[acyl-carrier protein]:NADP+ oxidoreductase
KEGG reaction R04533

Equation
(3R)-3-Hydroxybutanoyl-[acyl-carrier protein] + NADP+ <=> Acetoacetyl-[acp] + NADPH + H+

Compounds
* NADPH (C00005, C21H30N7O17P3)
* NADP+ (C00006, C21H29N7O17P3)
* H+ (C00080, H)
* (3R)-3-Hydroxybutanoyl-[acyl-carrier protein] (C04618, C4H7O2SR)
* Acetoacetyl-[acp] (C05744, C4H5O2SR)

Substrate-product pairs
* NADPH / NADP+ (RC00001)
* (3R)-3-Hydroxybutanoyl-[acyl-carrier protein] / Acetoacetyl-[acp] (RC00117)

Pathways
* Fatty acid biosynthesis (map00061)
* Metabolic pathways (map01100)
* Fatty acid metabolism (map01212)

Modules
* Fatty acid biosynthesis, elongation (M00083)

Enzymes
* 3-oxoacyl-[acyl-carrier-protein] reductase (EC 1.1.1.100)
* fatty-acid synthase system (EC 2.3.1.85)
* fatty-acyl-CoA synthase system (EC 2.3.1.86)
* (EC 1.1.1.-)
* (EC 2.3.1.-)

Orthologs
* 3-oxoacyl-[acyl-carrier protein] reductase (fabG, OAR1, K00059): budding yeast OAR1; Arabidopsis AT1G24360, AT3G03980, AT3G04000, AT4G13180, AT5G18210; E. coli fabG
* fatty acid synthase, animal type (FASN, K00665): human FASN
* fatty acid synthase subunit alpha, fungi type (FAS2, K00667): budding yeast FAS2
* fatty acid synthase, bacteria type (fas, K11533)
* carbonyl reductase 4 / 3-oxoacyl-[acyl-carrier protein] reductase beta subunit (CBR4, K11539): human CBR4

References
* Venkatesan R et al. Insights into mitochondrial fatty acid synthesis from the structure of heterotetrameric 3-ketoacyl-ACP reductase/3R-hydroxyacyl-CoA dehydrogenase. Nat Commun 5:4805 (2014) PMID:25203508
* Hiltunen JK et al. 17B-hydroxysteroid dehydrogenases as acyl thioester metabolizing enzymes. Mol Cell Endocrinol 489:107-118 (2019) PMID:30508570
